Decreased, oligodendrocyte differentiation
Key event 2116, AOP-Wiki

Level of organisation: Cellular

Part of:
- Unknown MIE altering cholesterol metabolism leading to decreased cognition (AOP 487, as key event)
- Increased reactive oxygen species production leading to decreased cognitive function (AOP 488, as key event)
- Inhibition of voltage-gated sodium channels leading to decreased cognition (AOP 489, as key event)